Pcdha2 (MGI:MGI:2681880)
GO-CAM causal activity model. Organism: Mus musculus.

Annotated activities:
- Pcdha2 has no recorded molecular function [no data found: GO_REF:0000015]
Other statements:
- Pcdha2 (located in endoplasmic reticulum) [direct assay: PMID 11401448]
- Pcdha2 (located in nucleus) [direct assay: PMID 15347688]